Pyridoxal 5'-phosphate biosynthesis in Methanocella arvoryzae (strain DSM 22066 / NBRC 105507 / MRE50)

Class: Cofactor biosynthesis

Member: Pyridoxal 5'-phosphate synthase subunit PdxT, gene pdxT (UNCMA_27920), UniProt Q0W8A8, EC 4.3.3.6, 3.5.1.2
  aldehydo-D-ribose 5-phosphate + D-glyceraldehyde 3-phosphate + L-glutamine = pyridoxal 5'-phosphate + L-glutamate + phosphate + 3 H2O + H(+) [RHEA:31507]
  L-glutamine + H2O = L-glutamate + NH4(+) [RHEA:15889]
  Evidence for the pathway: by sequence model
